probable transcriptional regulator (PA2123)

Organism: Pseudomonas aeruginosa PAO1
Location: Cytoplasmic
General function: regulation of transcription, DNA-templated
Specific function: sequence-specific DNA binding transcription factor activity